# TRPC1
Organism: Homo sapiens

Complexes listed under this subunit:
- TRPC1-Homer3-IP3R complex: TRPC1, ITPR1 [Compleat; PMID 14505576]
- HOMER3-IP3R-TRPC1 complex: TRPC1, ITPR3, HOMER3 [CORUM; PMID 14505576]
- TRPC1-TRPC3-TRPC7 complex: TRPC1, TRPC3, TRPC7 [CORUM, Compleat; PMID 15972814]
- TRPC1-STIM1-ORAI1 complex: TRPC1, ORAI1, CTNND2 [CORUM, Compleat; PMID 17224452]
- Short transient receptor potential channel complex,TRPC1-TRPC4 variant: TRPC1, TRPC4 x3 [ComplexPortal, PDB; PMID 38273937, 14755292, 22157757, 32004513; PDB:8WPM, PDB:8wpl, PDB:8WPL, PDB:8wpm]